Text mining of the figure suggests these Homo sapiens genes: NDP, C2, C7, C3, C6, C5

Caption: Proposed biosynthetic pathway for MDP chromophore: (A) aminosugar; (B) β-hydroxy acid; (C) 3,6-dimethylsalicylyl-CoA; and (D) enediyne core and convergent biosynthesis of four components to yield MDP chromophore.
Paper: Characterization of the Maduropeptin Biosynthetic Gene Cluster from Actinomadura madurae ATCC 39144 Supporting a Unifying Paradigm for Enediyne Biosynthesis. Steven G. Van Lanen, et al. J Am Chem Soc. ;129(43):13082-13094. PMC2529154, F4
Pathway figure: Four components to yield MDP chromophore
